Ganglioside GT1b alpha(d18:0)
=============================

SwissLipids class SLM:000758601.
Synonyms: beta-D-galactosyl-(1->3)-[N-acetyl-alpha-neuraminosyl-(2->6)]-N-acetyl-beta-galactosaminyl-(1->4)-[N-acetyl-alpha-neuraminosyl-(2->8)-N-acetyl-alpha-neuraminosyl-(2->3)]-beta-D-galactosyl-(1->4)-beta-D-glucosyl-(1<->1')-ceramide(d18:0)(3-)
Parent class: beta-D-galactosyl-(1->3)-[N-acetyl-alpha-neuraminosyl-(2->6)]-N-acetyl-beta-galactosaminyl-(1->4)-[N-acetyl-alpha-neuraminosyl-(2->8)-N-acetyl-alpha-neuraminosyl-(2->3)]-beta-D-galactosyl-(1->4)-beta-D-glucosyl-(11')-ceramide(3-)
Formula: C78H129N5O47R
SMILES: [C@@]1(O[C@H]2[C@H]([C@H](O[C@H]([C@@H]2O)O[C@@H]3[C@H](O[C@@H](OC[C@@H]([C@@H](CCCCCCCCCCCCCCC)O)NC(=O)*)[C@@H]([C@H]3O)O)CO)CO)O[C@H]4[C@@H]([C@H]([C@@H](O)[C@H](O4)CO[C@]5(O[C@]([C@@H]([C@H](C5)O)NC(C)=O)([C@@H]([C@@H](CO)O)O)[H])C([O-])=O)O[C@@H]6O[C@@H]([C@@H]([C@@H]([C@H]6O)O)O)CO)NC(C)=O)(O[C@]([C@H](NC(=O)C)[C@H](C1)O)([C@@H]([C@H](O[C@]7(O[C@]([C@@H]([C@H](C7)O)NC(C)=O)([C@@H]([C@@H](CO)O)O)[H])C([O-])=O)CO)O)[H])C([O-])=O
ChEBI: CHEBI:142071
Lipid structures in the class: 85